sphinganine + UDP-alpha-D-galactose = beta-D-galactosyl-(1<->1')-sphinganine + UDP + H(+)
Rhea reaction RHEA:43408

Left side:
- sphinganine [sphinganine(1+)]: CHEBI:57817; formula C18H40NO2, charge 1; SMILES CCCCCCCCCCCCCCC[C@@H](O)[C@@H]([NH3+])CO
- UDP-alpha-D-galactose [UDP-α-D-galactose(2−)]: CHEBI:66914; formula C15H22N2O17P2, charge -2; SMILES O=c1ccn([C@@H]2O[C@H](COP(=O)([O-])OP(=O)([O-])O[C@H]3O[C@H](CO)[C@H](O)[C@H](O)[C@H]3O)[C@@H](O)[C@H]2O)c(=O)[nH]1
Right side:
- beta-D-galactosyl-(1<->1')-sphinganine [β-D-galactosyl-(1↔1')-sphinganine(1+)]: CHEBI:83234; formula C24H50NO7, charge 1; SMILES CCCCCCCCCCCCCCC[C@@H](O)[C@@H]([NH3+])CO[C@@H]1O[C@H](CO)[C@H](O)[C@H](O)[C@H]1O
- UDP [UDP(3−)]: CHEBI:58223; formula C9H11N2O12P2, charge -3; SMILES O=c1ccn([C@@H]2O[C@H](COP(=O)([O-])OP(=O)([O-])[O-])[C@@H](O)[C@H]2O)c(=O)[nH]1
- H(+) [hydron]: CHEBI:15378; formula H, charge 1; SMILES [H+]
Reaction SMILES (left to right): CCCCCCCCCCCCCCC[C@@H](O)[C@@H]([NH3+])CO.O=C1C=CN([C@@H]2O[C@H](COP(=O)([O-])OP(=O)([O-])O[C@H]3O[C@H](CO)[C@H](O)[C@H](O)[C@H]3O)[C@@H](O)[C@H]2O)C(=O)N1>>CCCCCCCCCCCCCCC[C@@H](O)[C@@H]([NH3+])CO[C@@H]1O[C@H](CO)[C@H](O)[C@H](O)[C@H]1O.O=C1C=CN([C@@H]2O[C@H](COP(=O)([O-])OP(=O)([O-])[O-])[C@@H](O)[C@H]2O)C(=O)N1.[H+]
Status: approved, chemically balanced.

Literature: PMID:13810623
